RHEA:58536: hexadecanoyl-CoA + glycine = N-hexadecanoylglycine + CoA + H(+)

Left side:
- hexadecanoyl-CoA [palmitoyl-CoA(4−)]: CHEBI:57379; formula C37H62N7O17P3S, charge -4; SMILES CCCCCCCCCCCCCCCC(=O)SCCNC(=O)CCNC(=O)[C@H](O)C(C)(C)COP(=O)([O-])OP(=O)([O-])OC[C@H]1O[C@@H](n2cnc3c(N)ncnc32)[C@H](O)[C@@H]1OP(=O)([O-])[O-]
- glycine [glycine zwitterion]: CHEBI:57305; formula C2H5NO2, charge 0; SMILES [NH3+]CC(=O)[O-]
Right side:
- N-hexadecanoylglycine [N-hexadecanoylglycinate]: CHEBI:142655; formula C18H34NO3, charge -1; SMILES CCCCCCCCCCCCCCCC(=O)NCC(=O)[O-]
- CoA [coenzyme A(4−)]: CHEBI:57287; formula C21H32N7O16P3S, charge -4; SMILES CC(C)(COP(=O)([O-])OP(=O)([O-])OC[C@H]1O[C@@H](n2cnc3c(N)ncnc32)[C@H](O)[C@@H]1OP(=O)([O-])[O-])[C@@H](O)C(=O)NCCC(=O)NCCS
- H(+) [hydron]: CHEBI:15378; formula H, charge 1; SMILES [H+]
Reaction SMILES (left to right): CCCCCCCCCCCCCCCC(=O)SCCNC(=O)CCNC(=O)[C@H](O)C(C)(C)COP(=O)([O-])OP(=O)([O-])OC[C@H]1O[C@@H](N2C=NC3=C2N=CN=C3N)[C@H](O)[C@@H]1OP(=O)([O-])[O-].[NH3+]CC(=O)[O-]>>CCCCCCCCCCCCCCCC(=O)NCC(=O)[O-].CC(C)(COP(=O)([O-])OP(=O)([O-])OC[C@H]1O[C@@H](N2C=NC3=C2N=CN=C3N)[C@H](O)[C@@H]1OP(=O)([O-])[O-])[C@@H](O)C(=O)NCCC(=O)NCCS.[H+]
Status: approved, chemically balanced.
Gene Ontology function: GO:0047961 glycine N-acyltransferase activity
Specific form of: a fatty acyl-CoA + glycine = an N-(fatty acyl)-glycine + CoA + H(+) (RHEA:64244)

Enzymes curated in Swiss-Prot (2 proteins, 2 organisms):
- Mus musculus (Mouse): Glyatl3, Glycine-N-acyltransferase-like protein 3 (E9Q5L8; physiological direction left-to-right; experimental; PMID:27016726)
- Homo sapiens (Human): GLYATL3, Glycine N-acyltransferase-like protein 3 (Q5SZD4; by similarity)

Literature: PMID:20305126, PMID:27016726
